Compound: Tetracosenoyl-CoA
KEGG compound C16532
Also called: Nervonoyl-CoA; (15Z)-Tetracosenoyl-CoA

Properties
* Formula: C45H80N7O17P3S
* Exact mass: 1115.4544
* Mol weight: 1116.14

Reactions
* Tetracosenoyl-CoA + H2O <=> CoA + (15Z)-Tetracosenoic acid (R08188, EC 3.1.2.-)

Pathways
* Biosynthesis of unsaturated fatty acids (map01040)
* Fatty acid metabolism (map01212)

Classification
* Lipids > FA  Fatty acyls > FA07 Fatty esters > FA0705 Fatty acyl CoAs

Cross-references
* PubChem: 51090861
* ChEBI: 74142
* LIPIDMAPS: LMFA07050098
* J-GLOBAL: J2.803.678G
